Caption: Model of DP dependent regulation of Cx43 phosphorylation and degradation. (A) Loss of DP leads to elevated Ras gene expression that results in elevated Ras activation. Activation of the Ras signaling pathway leads to increased p-ERK1/2–MAPK levels that in turn phosphorylate Cx43 at S279/282. N-Cad, N-Cadherin; β-Cat, β-catenin; αT, αT-catenin; αE, αE-catenin; Dsg, Desmoglein; Dsc, Desmocollin. (B) Loss of DP also results in increased ubiquitination of Cx43. Cx43 is subsequently targeted for degradation via a lysosomal pathway. Ub, Ubiquitin.
Paper: Desmoplakin maintains gap junctions by inhibiting Ras/MAPK and lysosomal degradation of connexin-43. Chen Yuan Kam, et al. J Cell Biol. 2018 Sep 3;217(9):3219-3235. PMC6123000, Figure 8
Pathway figure: DP dependent regulation of Cx43 phosphorylation and degradation
